3-methylnonanoyl-CoA + 2-oxoglutarate + O2 = 2-hydroxy-3-methylnonanoyl-CoA + succinate + CO2
Rhea reaction RHEA:55180

Left side:
- 3-methylnonanoyl-CoA [3-methylnonanoyl-CoA(4−)]: CHEBI:138634; formula C31H50N7O17P3S, charge -4; SMILES CCCCCCC(C)CC(=O)SCCNC(=O)CCNC(=O)[C@H](O)C(C)(C)COP(=O)([O-])OP(=O)([O-])OC[C@H]1O[C@@H](n2cnc3c(N)ncnc32)[C@H](O)[C@@H]1OP(=O)([O-])[O-]
- 2-oxoglutarate [2-oxoglutarate(2−)]: CHEBI:16810; formula C5H4O5, charge -2; SMILES O=C([O-])CCC(=O)C(=O)[O-]
- O2 [dioxygen]: CHEBI:15379; formula O2, charge 0; SMILES O=O
Right side:
- 2-hydroxy-3-methylnonanoyl-CoA [2-hydroxy-3-methylnonanoyl-CoA(4−)]: CHEBI:138633; formula C31H50N7O18P3S, charge -4; SMILES CCCCCCC(C)C(O)C(=O)SCCNC(=O)CCNC(=O)[C@H](O)C(C)(C)COP(=O)([O-])OP(=O)([O-])OC[C@H]1O[C@@H](n2cnc3c(N)ncnc32)[C@H](O)[C@@H]1OP(=O)([O-])[O-]
- succinate [succinate(2−)]: CHEBI:30031; formula C4H4O4, charge -2; SMILES O=C([O-])CCC(=O)[O-]
- CO2 [carbon dioxide]: CHEBI:16526; formula CO2, charge 0; SMILES O=C=O
Reaction SMILES (left to right): CCCCCCC(C)CC(=O)SCCNC(=O)CCNC(=O)[C@H](O)C(C)(C)COP(=O)([O-])OP(=O)([O-])OC[C@H]1O[C@@H](N2C=NC3=C2N=CN=C3N)[C@H](O)[C@@H]1OP(=O)([O-])[O-].O=C([O-])CCC(=O)C(=O)[O-].O=O>>CCCCCCC(C)C(O)C(=O)SCCNC(=O)CCNC(=O)[C@H](O)C(C)(C)COP(=O)([O-])OP(=O)([O-])OC[C@H]1O[C@@H](N2C=NC3=C2N=CN=C3N)[C@H](O)[C@@H]1OP(=O)([O-])[O-].O=C([O-])CCC(=O)[O-].O=C=O
Status: approved, chemically balanced.
Specific form of: a 3-methyl fatty acyl-CoA + 2-oxoglutarate + O2 = a 2-hydroxy-3-methyl fatty acyl-CoA + succinate + CO2 (RHEA:43996)

Enzymes curated in Swiss-Prot (4 proteins, 4 organisms):
- Homo sapiens (Human): PHYH, Phytanoyl-CoA dioxygenase, peroxisomal (O14832; physiological direction left-to-right; experimental; PMID:12923223)
- Bos taurus (Bovine): PHYH, Phytanoyl-CoA dioxygenase, peroxisomal (O18778; physiological direction left-to-right; by similarity)
- Mus musculus (Mouse): Phyh, Phytanoyl-CoA dioxygenase, peroxisomal (O35386; physiological direction left-to-right; by similarity)
- Rattus norvegicus (Rat): Phyh, Phytanoyl-CoA dioxygenase, peroxisomal (P57093; physiological direction left-to-right; by similarity)

Literature: PMID:12923223
